MVD: pathway-derived functional interactions
Reactome functional interaction network. Organism: Homo sapiens.

- MVD is acted on by [expression control] SREBF1, SREBF2.